Organism: Mus musculus

Receptors in cell-cell communication lists:
- Ffar2 (Free fatty acid receptor 2): listed by MEBOCOST; metabolite receptor; PMID 31685604
- Slc16a1 (Monocarboxylate transporter 1): listed by MEBOCOST; metabolite transporter; PMID 25390740, 35729663, 23506875
- Slc16a3 (Monocarboxylate transporter 4): listed by MEBOCOST; metabolite transporter; PMID 32144120, 23506875
- Slc16a7 (Monocarboxylate transporter 2): listed by MEBOCOST; metabolite transporter; PMID 22131303

Ligand: Acetoacetic acid